Organism: Saccharomyces cerevisiae S288C

Components:
SIN3 (Transcriptional regulatory protein SIN3, UniProt P22579), 2 copies
DEP1 (Transcriptional regulatory protein DEP1, UniProt P31385), 1 copy
RPD3 (Histone deacetylase RPD3, UniProt P32561), 2 copies
RXT2 (Transcriptional regulatory protein RXT2, UniProt P38255), 1 copy
SAP30 (Transcriptional regulatory protein SAP30, UniProt P38429), 1 copy
SDS3 (Transcriptional regulatory protein SDS3, UniProt P40505), 1 copy
PHO23 (Transcriptional regulatory protein PHO23, UniProt P50947), 1 copy
UME1 (Transcriptional regulatory protein UME1, UniProt Q03010)
RXT3 (Transcriptional regulatory protein RXT3, UniProt Q07458), 1 copy
CTI6 (Histone deacetylase complex subunit CTI6, UniProt Q08923)

EC: 3.5.1.98
Rhea reactions: RHEA:58196
PDB structures: 8GA8, 8HPO
EMDB maps: EMD-29892, EMD-34935
Evidence: biological system reconstruction evidence based on inference from background scientific knowledge used in manual assertion (ECO:0005547)
References: PMID 22177115, PMID 37244892

Complex: RPD3L histone deacetylase complex
Complex Portal accession: CPX-1852
Also called: RPD3L complex; RPD3(L); RPD3/SIN3 large histone deacetylase complex

Histone deacetylase recruited to promoters in association with specific transcription factors such as UME6 (P39001), ASH1 (P34233), IME1 (P21190), WHI5 (Q12416), and STB1 (P42845) where it acts as a promoter targeted regulator of transcription.. At the promoter region, RPD3 deacetylates specific lysine residues on histones H3 and H4 in a localized region spanning about two nucleosomes. May also act to promote nucleosome assembly like a histone chaperone and prevent RSC-dependent histone eviction from nucleosomes. During vegetative growth, the complex functions as a negative regulator for all genes, whereas upon nitrogen depletion it functions as a positive regulator early during meiosis.

Properties: The complex assembles as an asymmetric dimer comprising two lobes attached to a two-stemmed cross-brace scaffold. Each Rpd3 molecule is located near the base of a lobe and extensive interacts with the stems. Stem I is made up of a heterodimeric, anti-parallel, two-stranded alpha-helical coiled-coil formed by Sds3 and Dep1. Stem II is comparatively shorter, formed by a heterodimeric, anti-parallel, four-stranded alpha-helical coiled-coil comprising Rxt2 and Pho23.

Gene Ontology: Rpd3L complex (GO:0033698); histone deacetylase activity (GO:0004407); regulation of transcription by RNA polymerase II (GO:0006357); transcription cofactor activity (GO:0003712); nucleus (GO:0005634); nucleosome assembly (GO:0006334)